SK&F 104856
Homo sapiens, Comparative Toxicogenomics Database, MeSH C071739

SK&F 104856 binds to protein:
- ADRA1D (PMID 8183249)
